Regulation of BMP4/Dpp retrotranslocation and signaling by deglycosylation.
Source: Biofactoid, through Pathway Commons. Organism: Homo sapiens.
These relations were computed from reaction records, so a cited paper may support only one of the underlying steps.

Relations between its molecules:
- NGLY1 changes the state of BMP4, NFE2L1.
- BMP4 interacts with OS9.
- NGLY1 interacts with VCP [PMID 15362974, 16807242, 20414249, 22119785, 29540532, 35271311].

Genes (5): BMP4, NFE2L1, NGLY1, OS9, VCP